RNF168 (ring finger protein 168)
Signalling relations curated in SPIKE. Organism: Homo sapiens.

- Upstream: RNF8 activates (+) RNF168. Involved in its recruitment [Li 2010, PMID 20385750]
- Upstream: H2A activates (+) RNF168 by physical interaction. The ubiquitinated form after H2A is ubiquitinated by RNF8 [van Attikum 2009, PMID 19342239]
- Upstream: HERC2 activates (+) RNF168 by physical interaction [Bekker-Jensen 2010, PMID 20023648]
- Upstream: OTUB1 inhibits (-) RNF168 by indirect. OTUB1 targets UBC13 to inhibit RNF168 [Blackford 2011, PMID 21130715]
- Downstream: RNF168 activates (+) H2AX by ubiquitination [van Attikum 2009, PMID 19342239]
- Downstream: RNF168 activates (+) H2A by ubiquitination, acting on H2AX [Kim 2008, PMID 18443409]
- Interacts with: LAPTM5 (Y2H) [PMID 15231748]; RNF11 (Y2H) [PMID 15231748]; HERC2 (IP) [PMID 20023648]; RPS27A (Y2H) [PMID 17145710]; UBE2N (IP) [PMID 18077395]